Organism: Brassica rapa
Source: GreenCells
Tissue: leaf

Published markers (1):
- LOC103830418 (protein TOO MANY MOUTHS)

Cell type: Epidermal, leaf
